Phenylacetyl-CoA pathway in Escherichia coli DH5[alpha]
Subsystem of iEC1368_DH5a, a genome-scale metabolic model of Escherichia coli DH5[alpha]. It holds 1 reaction and 3 genes.
The model file names no subsystems; reactions are grouped by the subsystem or pathway that their identifiers have in BiGG, VMH, KEGG or MetaCyc, so a group may be only a fragment of its pathway.

1. 1,2-Dihydroxy-1,2-dihydrophenylacetyl-CoA Hydratase/Isomerase/Ketothiolase complex
   1,2-Dihydroxy-1,2-dihydrophenylacetyl-CoA + CoA + 2 H2O → (3S)-3-Hydroxyadipyl-CoA + Acetyl-CoA + Hydrogen + H+  (cytosol)
   Genes: PaaZ and PaaG and PaaJ